# Xanomeline
KEGG compound C11767

[Properties]
  Formula: C14H23N3OS
  Exact mass: 281.1562
  Mol weight: 281.42

[Comment]
  Same as: D06330

[Cross-references]
  CAS: 131986-45-3
  PubChem: 13931
  PDB-CCD: XNO[PDBj]
  NIKKAJI: J489.337I
